Organism: Various betaproteobacteria
Source: RegPrecise 3
Regulator type: Transcription factor
Regulation mode: repressor
Genomes: Azoarcus sp. EbN1 (2 genes); Dechloromonas aromatica RCB (16 genes); Thauera sp. MZ1T (18 genes); Chromobacterium violaceum ATCC 12472 (21 genes); Laribacter hongkongensis HLHK9 (17 genes)
Most common sites: GTTGACGTTGACGTCAAC, CATGACGTTGACGTCAAC, GTTGACGTTAACGTAAAC, GTTAACGTAAACGTAAAT, ATTGACGCCTACGTCAAC, GTTAACGTCAACGTAAAA

Regulated gene orthologs, most conserved first:
- ivdA (Acetyl-CoA C-acyltransferase (EC 2.3.1.16)): 4 of 5 genomes (Daro_0098, Tmz1t_0732, CV2088, LHK_00206)
- ivdC (Isovaleryl-CoA dehydrogenase (EC 1.3.99.10); Acyl-CoA dehydrogenase, short-chain specific (EC 1.3.99.2)): 4 of 5 genomes (Daro_0096, Tmz1t_0733, CV2084, LHK_00217)
- liuA (Isovaleryl-CoA dehydrogenase (EC 1.3.99.10)): 3 of 5 genomes (Daro_0100, CV1766, LHK_02055)
- liuB (Methylcrotonyl-CoA carboxylase carboxyl transferase subunit (EC 6.4.1.4)): 3 of 5 genomes (Daro_0092, CV1764, LHK_02056)
- liuR (Predicted transcriptional regulator LiuR of leucine degradation pathway, MerR family): 3 of 5 genomes (Tmz1t_2996, CV1779, LHK_00207)
- paaH (Short-chain dehydrogenase/reductase SDR): 2 of 5 genomes (ebA5126, Tmz1t_1274)
- acsA (Acyl-coenzyme A synthetases/AMP-(fatty) acid ligases): 2 of 5 genomes (ebA1206, Tmz1t_1162)
- paaI (Phenylacetic acid degradation-related protein): 2 of 5 genomes (Daro_0101, Tmz1t_0730)
- cah (Carbonic anhydrase (EC 4.2.1.1)): 2 of 5 genomes (Daro_0099, Tmz1t_0731)
- liuC (Methylglutaconyl-CoA hydratase (EC 4.2.1.18)): 2 of 5 genomes (Daro_0090, CV1763)
- liuD (Methylcrotonyl-CoA carboxylase biotin-containing subunit (EC 6.4.1.4)): 2 of 5 genomes (Daro_0089, CV1762)
- liuE (Hydroxymethylglutaryl-CoA lyase (EC 4.1.3.4)): 2 of 5 genomes (Daro_0086, CV1759)
- ivdG (3-hydroxybutyryl-CoA dehydrogenase (EC 1.1.1.157)): 2 of 5 genomes (CV2086, LHK_00208)
- ivdB (Methylmalonate-semialdehyde dehydrogenase (EC 1.2.1.27)): 2 of 5 genomes (CV2085, LHK_00216)
- ivdE (Enoyl-CoA hydratase [valine degradation] (EC 4.2.1.17)): 2 of 5 genomes (CV2083, LHK_00218)
- ivdD (3-hydroxyisobutyryl-CoA hydrolase (EC 3.1.2.4)): 2 of 5 genomes (CV2082, LHK_00219)
- ivdF (3-hydroxyisobutyrate dehydrogenase (EC 1.1.1.31)): 2 of 5 genomes (CV2081, LHK_00220)
- fabG (3-oxoacyl-[acyl-carrier protein] reductase (EC 1.1.1.100)): 1 of 5 genomes (Daro_0087)
- ebA6516 (Enoyl-CoA hydratase (EC 4.2.1.17)): 1 of 5 genomes (Tmz1t_2272)
- badI (2-ketocyclohexanecarboxyl-CoA hydrolase (EC 4.1.3.36)): 1 of 5 genomes (Tmz1t_2953)
- aacS2 (Acetoacetyl-CoA synthetase (EC 6.2.1.16) / Long-chain-fatty-acid--CoA ligase (EC 6.2.1.3)): 1 of 5 genomes (CV1780)
- aacS (Acetoacetyl-CoA synthetase [leucine] (EC 6.2.1.16)): 1 of 5 genomes (CV1758)
- lcfA (Long-chain-fatty-acid--CoA ligase (EC 6.2.1.3)): 1 of 5 genomes (LHK_00209)
- livG (Branched-chain amino acid ABC transport system, ATP-binding protein LivG): 1 of 5 genomes (LHK_00210)
- livH (Branched-chain amino acid ABC transport system, permease protein LivH): 1 of 5 genomes (LHK_00211)
- livM (Branched-chain amino acid ABC transport system, permease protein LivM): 1 of 5 genomes (LHK_00212)
- livK (Branched-chain amino acid ABC transport system, substrate-binding protein LivK): 1 of 5 genomes (LHK_00213)
- livF (Branched-chain amino acid ABC transport system, ATP-binding protein LivF): 1 of 5 genomes (LHK_00214)
- paaK (Putative phenylacetate-CoA ligase): 1 of 5 genomes (LHK_00215)

Regulog: LiuR - Various betaproteobacteria
Biological process: Branched-chain amino acid degradation
Regulator family: MerR
